# ciliary microtubule inner protein 2B
KEGG ortholog K28111
Symbol: CIMIP2B, FAM166B

Genes in model organisms:
* Homo sapiens (human): CIMIP2B
* Drosophila melanogaster (fruit fly): CG18335
